Organism: Apis mellifera
Source: iPTMnet
Note: the organism is that of the substrates

Substrates (phosphorylation sites) (1):
- Eip93F (Ecdysone-induced protein 93F): S444 (UniProt); PMID 12637500

Enzyme: MAPK
